Reaction: a reduced factor 420 + 2 Oxidized-ferredoxins = 2 Reduced-ferredoxins + an oxidized factor 420
Not balanced or not checked.

The same reaction in each source database:
- ModelSEED: 2 Oxidized-ferredoxins + Reduced-Factor-F420 = 3 H+ + Oxidized-Factor-F420 + 2 Reduced-ferredoxins

Names: coenzyme F420 oxidoreductase (ferredoxin)
EC numbers: 1.5.7.2 (coenzyme F420 oxidoreductase (ferredoxin))
Source identifiers: ModelSEED rxn46892
MetaNetX MNXR187141
